Transcription factor: LMO1 (LIM domain only 1)
Species: Homo sapiens
Database: CollecTRI
Content: signed transcription factor to target gene interactions collected from curated and text-mined resources

Targets with no sign in the literature, counted as activated by default (1):
- NKX3-1 (NK3 homeobox 1): NTNU curated; PMID 22848398
